PER2 (period homolog 2 (Drosophila))
Signalling relations curated in SPIKE. Organism: Homo sapiens.

Member of: PERiods (family)
Upstream: SCF-beta-TrCP inhibits (-) PER2 by ubiquitination [Busino 2007, PMID 17463251] [Yang 2008, PMID 19106159]
Upstream: NPAS2 activates (+) PER2 by transcription regulation [Yang 2008, PMID 19106159]
Upstream: MECP2 activates (+) PER2 by transcription regulation [Alvarez-Saavedra 2011, PMID 21118894]
Upstream: BTG3 inhibits (-) PER2 by mrna stability [Alvarez-Saavedra 2011, PMID 21118894]
Upstream: PAIP2 inhibits (-) PER2 by mrna stability [Alvarez-Saavedra 2011, PMID 21118894]
Upstream: SIRT1 inhibits (-) PER2 by deacetylation [Asher 2008, PMID 18662546]
Upstream: CSNK1D inhibits (-) PER2 by phosphorylation [Etchegaray 2009, PMID 19414593] [Mignot 2007, PMID 17218251]
Upstream: CSNK1E inhibits (-) PER2 by phosphorylation [Mignot 2007, PMID 17218251]
Downstream: PER2 activates (+) BMAL1 by transcription regulation [Schmutz 2010, PMID 20159955]
Downstream: PER2 activates (+) the regulation of BMAL1 by NR1D1 by transcription regulation, acting on NR1D1 [Schmutz 2010, PMID 20159955]
Interacts with: NR1D1 (IP) [PMID 20159955]; CSNK1E (Y2H) [PMID 17145710]; PPARA (IP) [PMID 20159955]; TNFRSF14 (Y2H) [PMID 17145710, 17353931]; CSNK1D [PMID 17218251]; CRY1 (IP) [PMID 11533252]